A KEGG ortholog group

[Reactions catalysed]
- Succinate semialdehyde + NAD+ + H2O <=> Succinate + NADH + H+ (R00713)

[Pathways]
- Alanine, aspartate and glutamate metabolism (map00250)
- Butanoate metabolism (map00650)
- Metabolic pathways (map01100)
- Microbial metabolism in diverse environments (map01120)

[Modules]
- GABA (gamma-Aminobutyrate) shunt (M00027)

[Diseases]
- Succinic semialdehyde dehydrogenase deficiency (H00835)

[Functional classification]
- Enzymes > 1. Oxidoreductases > 1.2  Acting on the aldehyde or oxo group of donors > 1.2.1  With NAD+ or NADP+ as acceptor > 1.2.1.24  succinate-semialdehyde dehydrogenase (NAD+)

Name of this ortholog: succinate-semialdehyde dehydrogenase
KEGG ortholog K00139
Symbol: ALDH5A1
EC: 1.2.1.24

[Genes in model organisms]
- Homo sapiens (human): ALDH5A1
- Mus musculus (house mouse): Aldh5a1
- Drosophila melanogaster (fruit fly): Ssadh
- Caenorhabditis elegans (nematode): alh-7
- Rattus norvegicus (rat): Aldh5a1
- Danio rerio (zebrafish): aldh5a1

[Cross-references]
- GO: 0004777

[References]
- Chambliss KL et al. Molecular cloning of the mature NAD(+)-dependent succinic semialdehyde dehydrogenase from rat and human. cDNA isolation, evolutionary homology, and tissue expression. J Biol Chem 270:461-7 (1995) PMID:7814412
